Pathway: gluconeogenesis
Organism: Clostridium botulinum (strain Okra / Type B1)

Class: Carbohydrate biosynthesis

Member: Fructose-1,6-bisphosphatase class 3, gene fbp (CLD_0233), UniProt B1IF28, EC 3.1.3.11
  beta-D-fructose 1,6-bisphosphate + H2O = beta-D-fructose 6-phosphate + phosphate [RHEA:11064]
  Cofactors: Mn(2+)
  Evidence for the pathway: by sequence model
Member: Glucose-6-phosphate isomerase, gene pgi (CLD_1244), UniProt B1ING9, EC 5.3.1.9
  alpha-D-glucose 6-phosphate = beta-D-fructose 6-phosphate [RHEA:11816]
  Location: Cytoplasm
  Evidence for the pathway: by sequence model
Member: Triosephosphate isomerase, gene tpiA (CLD_0547), UniProt B1IDB7, EC 5.3.1.1
  D-glyceraldehyde 3-phosphate = dihydroxyacetone phosphate [RHEA:18585]
  Location: Cytoplasm
  Evidence for the pathway: by sequence model
